RBPJ-SMRT (RBPJ-SMRT(NCOR2))
Signalling relations curated in SPIKE. Organism: Homo sapiens.

Complex with members: RBPJ, NCOR2
Upstream: FOXO1 inhibits (-) RBPJ-SMRT by physical interaction, acting on NCOR2 [van der Vos 2008, PMID 18391971]
Downstream: RBPJ-SMRT inhibits (-) the regulation of HES1 by NOTCH1 by transcription regulation, acting on NOTCH1 [van der Vos 2008, PMID 18391971]